3-monoiodo-L-thyronine (cpd23694) in ModelSEED biochemistry

formula C15H14INO4, charge 0, mass 399.0; SMILES [NH3+][C@@H](Cc1ccc(Oc2ccc(O)cc2)c(I)c1)C(=O)[O-]; InChIKey SXQVOFSDWXYIRP-ZDUSSCGKSA-N

Synonyms: 3-monoiodothyronine

MetaCyc CPD-13009

Formed in:
- 2-amino-3-[4-(4-hydroxy-3-iodophenoxy)-3-iodophenyl]propanoic acid + Donor-H2 <=> H+ + I- + Acceptor + 3-monoiodo-L-thyronine (rxn22325)
- 3,5-diiodo-L-thyronine + Donor-H2 <=> H+ + I- + Acceptor + 3-monoiodo-L-thyronine (rxn22332, EC 1.97.1.11)
Consumed in:
- 3-monoiodo-L-thyronine + Donor-H2 <=> H+ + I- + Acceptor + 4-(4-hydroxyphenoxy)-L-phenylalanine (rxn22326)